A compound

Properties:
- Formula: C45H60CoN5O13
- Exact mass: 937.352
- Mol weight: 937.9168

Reactions:
- Cobyrinate + L-Glutamine + ATP + H2O <=> this compound + L-Glutamate + ADP + Orthophosphate (R09598, EC 6.3.5.11)
- this compound + L-Glutamine + ATP + H2O <=> Cob(II)yrinate a,c diamide + L-Glutamate + ADP + Orthophosphate (R09599, EC 6.3.5.11)

The compound described above: Cobyrinate c-monamide
KEGG compound C19724
Also called: Cobyrinic acid c-monoamide

Cross-references:
- PubChem: 135626191
